# monoglucosyldiacylglycerol epimerase
KEGG ortholog K20024
Symbol: mgdE
EC: 5.1.3.34

## Reactions catalysed
* 3-D-Glucosyl-1,2-diacylglycerol <=> 1,2-Diacyl-3-beta-D-galactosyl-sn-glycerol (R11080)

## Pathways
* Glycerolipid metabolism (map00561)
* Metabolic pathways (map01100)

## Functional classification
* Enzymes > 5. Isomerases > 5.1  Racemases and epimerases > 5.1.3  Acting on carbohydrates and derivatives > 5.1.3.34  monoglucosyldiacylglycerol epimerase

## Genes in model organisms
* Synechocystis sp. PCC 6803: sll1376

## Cross-references
* COG: COG3000

## References
* Awai K et al. Oxygenic photosynthesis without galactolipids. Proc Natl Acad Sci U S A 111:13571-5 (2014) doi:10.1073/pnas.1403708111
